EIF2A (eukaryotic translation initiation factor 2A, 65kDa)
Signalling relations curated in SPIKE. Organism: Homo sapiens.

- Upstream: CASP3 inhibits (-) EIF2A by proteolytic processing [Marissen 2000, PMID 10734073]
- Upstream: EIF2AK4 inhibits (-) EIF2A by transcription regulation [Ungureanu 2006, PMID 16595687]
- Upstream: EIF2AK3 inhibits (-) EIF2A by phosphorylation [Ungureanu 2006, PMID 16595687]
- Downstream: EIF2A activates (+) protein translation [Preiss 2003, PMID 14635255]
- Downstream: EIF2A activates (+) translation initiation [Preiss 2003, PMID 14635255]
- Downstream: EIF2A activates (+) ATF4 [Malhi 2008, PMID 18471544]
- Interacts with: EIF2AK2 [PMID 16288713]; EIF2S2 [PMID 16288713]; TRAF6 (IP) [PMID 17353931]; EIF2S3 [PMID 16288713]